Enzyme: berberine reductase
EC 1.5.1.31
Class: Oxidoreductases > Acting on the CH-NH group of donors > With NAD+ or NADP+ as acceptor
Systematic name: (R)-tetrahydroberberine:NADP+ oxidoreductase
Also called: (R)-canadine synthase

Reaction:
(R)-canadine + 2 NADP+ = berberine + 2 NADPH + H+

Reactions in KEGG:
(R)-Canadine + 2 NADP+ <=> Berberine + 2 NADPH + 2 H+ (R07169)

Substrates:
(R)-canadine; NADP+

Products:
berberine; NADPH; H+

Pathways:
Isoquinoline alkaloid biosynthesis (map00950)
Biosynthesis of secondary metabolites (map01110)

Comment:
Involved in alkaloid biosynthesis in Corydalis cava to give (R)-canadine with the opposite configuration to the precursor of berberine (see EC 1.3.3.8 tetrahydroberberine oxidase). Also acts on 7,8-dihydroberberine.

History:
EC 1.5.1.31 created 2002

References:
Bauer W and Zenk MH. Formation of (R)-configurated tetrahydroprotoberberine alkaloids in vivo and in vitro. Tetrahedron Lett 32:487-490 (1991)
